Organism: Homo sapiens
Type: enzyme
EC: 1.14.11.-
General function: Involved in iron ion binding

Associated metabolites:
Fe2+; Ascorbic acid (PMID 17139284, 17016423)

Gene Ontology:
Function: l-ascorbic acid binding; oxidoreductase activity, acting on paired donors, with incorporation or reduction of molecular oxygen; iron ion binding; oxidoreductase activity; vitamin binding; cation binding; metal ion binding; binding; catalytic activity; ion binding; transition metal ion binding
Process: oxidation reduction; metabolic process

References:
PMID 14702039, PMID 15489334, PMID 17974005

Protein: 2-oxoglutarate and iron-dependent oxygenase domain-containing protein 2 (gene OGFOD2, UniProt Q6N063, HMDBP10654, locus 12q24.31)